Methadone
organism not stated, Comparative Toxicogenomics Database, MeSH D008691

Methadone results in decreased activity of protein:
- CYP2D6 (PMID 16089243)

Interactions in context:
- ABCB1 protein affects the susceptibility to Methadone (PMID 15089813)
- ABCB1 protein affects the transport of Methadone (PMID 15089813)
- CYP1A2 protein affects the metabolism of Methadone (PMID 11145498)
- CYP2D6 protein affects the metabolism of Methadone (PMID 11145498)
- CYP3A4 protein affects the metabolism of Methadone (PMID 11145498)
- Methadone binds to and results in increased activity of OPRM1 protein (PMID 10215673, 18597954)
